Loss of PTEN Is Not Associated with Poor Survival in Newly Diagnosed Glioblastoma Patients of the Temozolomide Era
Loss of PTEN Is Not Associated with Poor Survival in Newly Diagnosed Glioblastoma Patients of the Temozolomide Era. Christine Carico, et al. PLoS One. 2012;7(3):e33684. PMC3315579, F4

. Role of PTEN in the PI3K-AKT signaling pathway.

Text mining of the figure suggests these Homo sapiens genes: EGFR, PTEN, PDK1, MTOR
